Category: Hemorrhage
Organism: Homo sapiens
Source: DisGeNet, disease

Members (17):
1. BDKRB2, CYP2C9, F2, F7, FERMT3, FOS, IL11, ITGB3, NQO1, P2RY12, PLAT, PLAU, PODXL, POMC, REN, SERPINA1, VKORC1